FLT3
Type: protein
Organism: Homo sapiens
Identifier: P36888
Protein name: Receptor-type tyrosine-protein kinase FLT3

Curated causal relations that act on it:
1. FLT3LG (Fms-related tyrosine kinase 3 ligand) up-regulates FLT3 by binding.
  Evidence (PMID 10080542; Homo sapiens): Flt3 ligand (fl) is an early-acting potent co-stimulatory cytokine that regulates proliferation and differentiation of a number of blood cell lineages. Its receptor flt3/flk2 belongs to class iii receptor tyrosine kinases that also include the receptors for colony-stimulating factor 1
  Evidence (PMID 12681969; Homo sapiens, leukemia cell): Flt3 is activated by binding of its natural flt3-ligand (flt3-l),
2. FLT3 (Receptor-type tyrosine-protein kinase FLT3) up-regulates FLT3 by phosphorylation at Tyr591 (SSDNEYFyVDFREYE), Tyr597 (FYVDFREyEYDLKWE), Tyr599 (VDFREYEyDLKWEFP), Tyr589 (TGSSDNEyFYVDFRE).
  Evidence (PMID 11971190; Homo sapiens): Previously we reported that flt3 with itd (flt3/itd) formed a homodimer and was autophosphorylated on tyrosine residuewe examined the role of tyr residues (y589, y591, y597 and y599) in the jm domain in the activation of flt3. In wt-flt3, these tyr residues were important for the fl-dependent activation
3. FLT3 (Receptor-type tyrosine-protein kinase FLT3) up-regulates the activity of FLT3 by phosphorylation at Tyr591 (SSDNEYFyVDFREYE), Tyr969 (VSECPHTyQNRRPFS), Tyr589 (TGSSDNEyFYVDFRE), Tyr842 (DIMSDSNyVVRGNAR).
  Evidence (PMID 16627759; Mus musculus, BA/F3 cell): In vitro mapping of FLT3 autophosphorylation sites Tryptic peptides covering more than 80% of the FLT3 kinase domain were recovered, and 5 tyrosine residues (Y591, Y726, Y842, Y955, and Y969) within this region were phosphorylated. This finding suggests that the combination of tyrosine residues 589 and 591 is required for activation of STAT-5 signaling pathways.
  Evidence (PMID 31395582; Homo sapiens): A mutation at tyrosine 969, which inhibits activation of downstream signaling by FLT3-ITD.
  Evidence (PMID 16627759; Mus musculus, BA/F3 cell): In vitro mapping of FLT3 autophosphorylation sites Tryptic peptides covering more than 80% of the FLT3 kinase domain were recovered, and 5 tyrosine residues (Y591, Y726, Y842, Y955, and Y969) within this region were phosphorylated.
4. FYN (Tyrosine-protein kinase Fyn) up-regulates the activity of FLT3 by phosphorylation.
  Evidence (PMID 26848862; Homo sapiens): FYN phosphorylates FLT3 on tyrosine residues (A–B) COS1 cells were transfected with plasmids expressing FLT3 wild-type and FYN wild-type or mutants. It was not completely unexpected that FYN associates wild-type FLT3 in the absence of ligand stimulation in COS-1 cells, as overexpression of wild-type FLT3 results in ligand independent activation of FLT3 (data not shown).
5. PIM1 (Serine/threonine-protein kinase pim-1) up-regulates the quantity of FLT3 by phosphorylation at Tyr591 (SSDNEYFyVDFREYE).
  Evidence (PMID 24040307; Homo sapiens, MOLM-14 cell): Pim-1 Kinase Phosphorylates and Stabilizes 130 kDa FLT3 and Promotes Aberrant STAT5 Signaling in Acute Myeloid Leukemia with FLT3 Internal Tandem Duplication[...]Pim-1 inhibition also decreased phosphorylation of FLT3 at tyrosine 591 and of STAT5, and expression of Pim-1 itself, consistent with inhibition of the FLT3-ITD-STAT5 signaling pathway.
6. SYK (Tyrosine-protein kinase SYK) up-regulates the activity of FLT3 by phosphorylation at Tyr955 (ADAEEAMyQNVDGRV), Tyr768 (HSEDEIEyENQKRLE).
  Evidence (PMID 24525236; Homo sapiens): Only two mutants, FLT3-KD (V5) Y768A and Y955A, were resistant to SYK mediated FLT3 phosphorylation, suggesting that SYK directly phosphorylates FLT3 at sites Y768 and Y955 (XREF_FIG). SYK Enhances FLT3 WT and Mutant Activation by Phosphorylation of Residues Y768 and Y955.
  Evidence (PMID 24525236; Homo sapiens): Only two mutants, FLT3-KD (V5) Y768A and Y955A, were resistant to SYK-mediated FLT3 phosphorylation, suggesting that SYK directly phosphorylates FLT3 at sites Y768 and Y955 ( ). SYK Enhances FLT3 WT and Mutant Activation by Phosphorylation of Residues Y768 and Y955.
7. CBL (E3 ubiquitin-protein ligase CBL) down-regulates the activity of FLT3 by binding.
  Evidence (PMID 19276253; Mus musculus, BA/F3 cell): Functionally, CBL negatively regulated FMS-like tyrosine kinase 3 (FLT3) activity and interacted with human FLT3 via the autophosphorylation sites Y589 and Y599 and colocalized in vivo.
8. SLA2 (Src-like-adapter 2) down-regulates the activity of FLT3 by binding.
  Evidence (PMID 27458164; Mus musculus, myeloid leukemia cell line): We screened a panel of SH2 domain-containing proteins and identified SLAP2 as a potent interacting partner of FLT3. We demonstrated that interaction occurs when FLT3 is activated, and also, an intact SH2 domain of SLAP2 is required for binding. Expression of SLAP2 blocked FLT3 downstream signaling cascades including AKT, ERK, p38 and STAT5.
9. 4-amino-5-fluoro-3-[5-(4-methyl-1-piperazinyl)-1,3-dihydrobenzimidazol-2-ylidene]-2-quinolinone (chemical) down-regulates the activity of FLT3 by chemical inhibition.
  Evidence (PMID 22037378; in vitro): Our data set represents the most detailed comprehensive assessment of the reactivity of known and clinical kinase inhibitors across the kinome published to date.   The data also show that for at least 15 of the 27 kinases that are the primary, intended targets for the compounds tested and that are represented in the assay panel, selective inhibitors, as assessed by both absolute selectivity across the kinome and selectivity relative to the primary target, are among the 72 tested here.
10. 4-amino-5-fluoro-3-[5-(4-methyl-1-piperazinyl)-1,3-dihydrobenzimidazol-2-ylidene]-2-quinolinone (chemical) down-regulates FLT3 by chemical inhibition.
  Evidence (Other; Homo sapiens; Selleck)
11. 6-[[5-fluoro-2-(3,4,5-trimethoxyanilino)-4-pyrimidinyl]amino]-2,2-dimethyl-4H-pyrido[3,2-b][1,4]oxazin-3-one (chemical) down-regulates the activity of FLT3 by chemical inhibition.
  Evidence (PMID 22037378; in vitro): Our data set represents the most detailed comprehensive assessment of the reactivity of known and clinical kinase inhibitors across the kinome published to date.   The data also show that for at least 15 of the 27 kinases that are the primary, intended targets for the compounds tested and that are represented in the assay panel, selective inhibitors, as assessed by both absolute selectivity across the kinome and selectivity relative to the primary target, are among the 72 tested here.
12. Ast-487 (chemical) down-regulates the activity of FLT3 by chemical inhibition.
  Evidence (PMID 22037378; in vitro): Our data set represents the most detailed comprehensive assessment of the reactivity of known and clinical kinase inhibitors across the kinome published to date.   The data also show that for at least 15 of the 27 kinases that are the primary, intended targets for the compounds tested and that are represented in the assay panel, selective inhibitors, as assessed by both absolute selectivity across the kinome and selectivity relative to the primary target, are among the 72 tested here.
13. CHIR-124 (chemical) down-regulates FLT3 by chemical inhibition.
  Evidence (Other; Homo sapiens; Selleck)
14. JNJ-28312141 free base (chemical) down-regulates the activity of FLT3 by chemical inhibition.
  Evidence (PMID 22037378; in vitro): Our data set represents the most detailed comprehensive assessment of the reactivity of known and clinical kinase inhibitors across the kinome published to date.   The data also show that for at least 15 of the 27 kinases that are the primary, intended targets for the compounds tested and that are represented in the assay panel, selective inhibitors, as assessed by both absolute selectivity across the kinome and selectivity relative to the primary target, are among the 72 tested here.
15. LSM-1231 (chemical) down-regulates the activity of FLT3 by chemical inhibition.
  Evidence (PMID 22037378; in vitro): Our data set represents the most detailed comprehensive assessment of the reactivity of known and clinical kinase inhibitors across the kinome published to date.   The data also show that for at least 15 of the 27 kinases that are the primary, intended targets for the compounds tested and that are represented in the assay panel, selective inhibitors, as assessed by both absolute selectivity across the kinome and selectivity relative to the primary target, are among the 72 tested here.
16. MK-2461 (chemical) down-regulates FLT3 by chemical inhibition.
  Evidence (Other; Homo sapiens; Selleck)
17. TG101209 (chemical) down-regulates FLT3 by chemical inhibition.
  Evidence (Other; Homo sapiens; Selleck)
18. [4-[2-(1H-indazol-3-yl)ethenyl]phenyl]-(1-piperazinyl)methanone (chemical) down-regulates the activity of FLT3 by chemical inhibition.
  Evidence (PMID 22037378; in vitro): Our data set represents the most detailed comprehensive assessment of the reactivity of known and clinical kinase inhibitors across the kinome published to date.   The data also show that for at least 15 of the 27 kinases that are the primary, intended targets for the compounds tested and that are represented in the assay panel, selective inhibitors, as assessed by both absolute selectivity across the kinome and selectivity relative to the primary target, are among the 72 tested here.
19. [4-[2-(1H-indazol-3-yl)ethenyl]phenyl]-(1-piperazinyl)methanone (chemical) down-regulates FLT3 by chemical inhibition.
  Evidence (Other; Homo sapiens; Selleck)
20. anthra[1,9-cd]pyrazol-6(2H)-one (chemical) down-regulates FLT3 by chemical inhibition.
  Evidence (PMID 21159646; Homo sapiens): In comparison, in the same assay conditions, the previously reported mps1 inhibitor sp600125 (13) was 10-fold less potent than nms-p715 on mps1 and, in addition, it was highly unspecific, being more active on at least 12 kinases including mitotic kinases with ic50 values well below 1 ?mol/l
21. cabozantinib (chemical) down-regulates the activity of FLT3 by chemical inhibition.
  Evidence (PMID 26536165; Homo sapiens, medullary thyroid carcinoma cell): Cabozantinib (XL184) is a small-molecule kinase inhibitor with potent activity toward MET and VEGF receptor 2 (VEGFR2), as well as a number of other receptor tyrosine kinases that have also been implicated in tumor pathobiology, including RET, KIT, AXL, and FLT3.
22. dovitinib; bis(lactic acid) (chemical) down-regulates FLT3 by chemical inhibition.
  Evidence (Other; Homo sapiens; Selleck)
23. linifanib (chemical) down-regulates the activity of FLT3 by chemical inhibition.
  Evidence (PMID 22037378; in vitro): Our data set represents the most detailed comprehensive assessment of the reactivity of known and clinical kinase inhibitors across the kinome published to date.   The data also show that for at least 15 of the 27 kinases that are the primary, intended targets for the compounds tested and that are represented in the assay panel, selective inhibitors, as assessed by both absolute selectivity across the kinome and selectivity relative to the primary target, are among the 72 tested here.
24. midostaurin (chemical) down-regulates the activity of FLT3 by chemical inhibition.
  Evidence (PMID 12124173; in vitro): PKC412 is a potent inhibitor of mutant FLT3 and is a candidate for testing as an antileukemia agent in AML patients with mutant FLT3 receptors.
  Evidence (PMID 22037378; in vitro): Our data set represents the most detailed comprehensive assessment of the reactivity of known and clinical kinase inhibitors across the kinome published to date.   The data also show that for at least 15 of the 27 kinases that are the primary, intended targets for the compounds tested and that are represented in the assay panel, selective inhibitors, as assessed by both absolute selectivity across the kinome and selectivity relative to the primary target, are among the 72 tested here.
25. ponatinib (chemical) down-regulates the activity of FLT3 by chemical inhibition.
  Evidence (PMID 23430109; in vitro): We assessed the in vitro activity of ponatinib against clinically relevant FLT3-ITD mutant isoforms that confer resistance to AC220 or sorafenib. Substitution of the FLT3 "gatekeeper" phenylalanine with leucine (F691L) conferred mild resistance to ponatinib, but substitutions at the FLT3 activation loop (AL) residue D835 conferred a high degree of resistance.
26. quizartinib (chemical) down-regulates FLT3 by chemical inhibition.
  Evidence (Other; Homo sapiens; Selleck)
27. quizartinib (chemical) down-regulates the activity of FLT3 by chemical inhibition.
  Evidence (PMID 22037378; in vitro): Our data set represents the most detailed comprehensive assessment of the reactivity of known and clinical kinase inhibitors across the kinome published to date.   The data also show that for at least 15 of the 27 kinases that are the primary, intended targets for the compounds tested and that are represented in the assay panel, selective inhibitors, as assessed by both absolute selectivity across the kinome and selectivity relative to the primary target, are among the 72 tested here.
  Evidence (PMID 19754199; in vitro): Compound 7 (AC220) (quizartinib) was identified from this series to be the most potent and selective FLT3 inhibitor with good pharmaceutical properties, excellent PK profile, and superior efficacy and tolerability in tumor xenograft models.
28. regorafenib (chemical) down-regulates the activity of FLT3 by chemical inhibition.
  Evidence (PMID 24756792; Homo sapiens): In biochemical in vitro or cell-based assays, Regorafenib or its major human active metabolites M-2 and M-5 inhibited the activity of RET,VEGFR 1-3, KIT, PDGFR-alpha, PDGFR-beta, FGFR1, FGFR2, TIE2, DDR2, TrkA, Eph2A, RAF-1, BRAF, BRAFV600E, SAPK2, PTK5, and Abl at concentrations that can be achieved clinically.
29. sorafenib (chemical) down-regulates the activity of FLT3 by chemical inhibition.
  Evidence (PMID 22037378; in vitro): Our data set represents the most detailed comprehensive assessment of the reactivity of known and clinical kinase inhibitors across the kinome published to date.   The data also show that for at least 15 of the 27 kinases that are the primary, intended targets for the compounds tested and that are represented in the assay panel, selective inhibitors, as assessed by both absolute selectivity across the kinome and selectivity relative to the primary target, are among the 72 tested here.
30. sorafenib tosylate (chemical) down-regulates the activity of FLT3 by chemical inhibition.
  Evidence (PMID 16757355; in vitro): Further characterization of sorafenib revealed that this molecule was a multikinase inhibitor that targeted the vascular endothelial growth factor receptor family (VEGFR-2 and VEGFR-3) and platelet-derived growth factor receptor family (PDGFR-beta and Kit), which play key roles in tumor progression and angiogenesis. The in vitro and cellular profile of sorafenib is summarized in Table I.
31. sunitinib (chemical) down-regulates the activity of FLT3 by chemical inhibition.
  Evidence (PMID 20570526; Homo sapiens): Sunitinib [inhibits KDR, PDGFR2, PDGFRβ, c-KIT and FLT3; approved for the treatment of renal cell carcinoma and imatinib-resistant gastrointestinal stromal tumors],
  Evidence (PMID 22037378; in vitro): Our data set represents the most detailed comprehensive assessment of the reactivity of known and clinical kinase inhibitors across the kinome published to date.   The data also show that for at least 15 of the 27 kinases that are the primary, intended targets for the compounds tested and that are represented in the assay panel, selective inhibitors, as assessed by both absolute selectivity across the kinome and selectivity relative to the primary target, are among the 72 tested here.
32. sunitinib (chemical) down-regulates FLT3 by chemical inhibition.
  Evidence (PMID 20185585; Homo sapiens): The vegfr/pdgfr inhibitor sunitinib (selleck) was used at 35 mg/kg in citrate-buffered water and administered daily by oral gavage for 7 days.
  Evidence (PMID 21423276; Homo sapiens): The vegfr/pdgfr inhibitor sunitinib (selleck) was used at 35 mg/kg in citrate-buffered water and administered daily by oral gavage for 7 days.
  Evidence (PMID 21993628; Homo sapiens): The vegfr/pdgfr inhibitor sunitinib (selleck) was used at 35 mg/kg in citrate-buffered water and administered daily by oral gavage for 7 days.
33. tandutinib (chemical) down-regulates FLT3 by chemical inhibition.
  Evidence (Other; Homo sapiens; Selleck)
34. tandutinib (chemical) down-regulates the activity of FLT3 by chemical inhibition.
  Evidence (PMID 22037378; in vitro): Our data set represents the most detailed comprehensive assessment of the reactivity of known and clinical kinase inhibitors across the kinome published to date.   The data also show that for at least 15 of the 27 kinases that are the primary, intended targets for the compounds tested and that are represented in the assay panel, selective inhibitors, as assessed by both absolute selectivity across the kinome and selectivity relative to the primary target, are among the 72 tested here.
35. PTPRJ (Receptor-type tyrosine-protein phosphatase eta) down-regulates the activity of FLT3 by dephosphorylation.
  Evidence (PMID 21262971; Homo sapiens): Moreover, activated FLT3 could be dephosphorylated by recombinant DEP-1 in vitro. The data indicate that DEP-1 is negatively regulating FLT3 signaling activity and that its loss may contribute to but is not sufficient for leukemogenic cell transformation.
36. HES1 (Transcription factor HES-1) represses the expression of FLT3 by transcriptional regulation.
  Evidence (PMID 25234168; Mus musculus): We then found that Hes1 directly bound to the promoter region of the FMS-like tyrosine kinase 3 (FLT3) gene and downregulated the promoter activity.
37. CBLB (E3 ubiquitin-protein ligase CBL-B) down-regulates the activity of FLT3 by ubiquitination.
  Evidence (PMID 19276253; Mus musculus, BA/F3 cell): Functionally, CBL negatively regulated FMS-like tyrosine kinase 3 (FLT3) activity and interacted with human FLT3 via the autophosphorylation sites Y589 and Y599 and colocalized in vivo.
38. FLT3 (Receptor-type tyrosine-protein kinase FLT3) acts, with unknown effect, on FLT3 by phosphorylation at Tyr726 (KEHNFSFyPTFQSHP), Tyr969 (VSECPHTyQNRRPFS), Tyr955 (ADAEEAMyQNVDGRV), Tyr842 (DIMSDSNyVVRGNAR).
  Evidence (PMID 16627759; Mus musculus, BA/F3 cell): In vitro mapping of FLT3 autophosphorylation sites Tryptic peptides covering more than 80% of the FLT3 kinase domain were recovered, and 5 tyrosine residues (Y591, Y726, Y842, Y955, and Y969) within this region were phosphorylated.
  Evidence (PMID 28271164; Mus musculus, BA/F3 cell): Tyrosine 842 in the activation loop is required for full transformation by the oncogenic mutant FLT3-ITD Phosphorylation on several critical tyrosine residues is known to be essential for FLT3 signaling. Among these tyrosine residues, Y842 is located in the so-called activation loop.